chrna4b (ZFIN:ZDB-GENE-090505-3)
Organism: Danio rerio
Type: Gene Ontology causal activity model

Annotated activities:
- chrna4b acts causally upstream of or within response to nicotine [direct assay: PMID 24862365]
Other statements:
- chrna4b (contributes to acetylcholine receptor activity) [direct assay: PMID 22580045]
- chrna4b (part of acetylcholine-gated channel complex) [direct assay: PMID 22580045]